PRPF4B (pre-mRNA processing factor kinase PRP4K)
Homo sapiens, PhosphoSitePlus kinase-substrate dataset

Notation: residue and position, then seven residues on each side, with modifiable residues in lower case

Substrates (1):
- ELK1 (ETS transcription factor ELK1): T417 ISVDGLstPVVLsPG (in vivo and in vitro)
